Relations of Homo sapiens SNORA75 in Comparative Toxicogenomics Database, through Pathway Commons

SNORA75 is affected by (-)-epigallocatechin 3-gallate [PMID 22079256]; alpha phellandrene [PMID 25075043]; bisphenol A [PMID 29275510, 31715268]; methylisothiazolinone [PMID 31629900]; paracetamol [PMID 22230336]; potassium chromate [PMID 22079256]; sodium arsenite [PMID 34032870].